Obese adipose tissue expansion – resultant inflammation and metabolic dysregulation
Mechanisms of Obesity-Induced Inflammation and Insulin Resistance: Insights into the Emerging Role of Nutritional Strategies. Maeve A. McArdle, et al. Front Endocrinol (Lausanne). 2013;4:52. PMC3650620, F2

Obese adipose tissue expansion – resultant inflammation and metabolic dysregulation. Excess energy leads to adipose expansion with hypertrophic adipocytes that secrete chemoattractants such as MCP-1, drawing immune cells into the tissue. Secretion of pro-inflammatory mediators such as TNF-α, IL-1β, and IL-6 by adipocytes, pre-adipocytes, and infiltrating immune cells results in polarization of macrophages to a pro-inflammatory M1 phenotype, and drive an inflammatory T cell population. Augmented lipolysis leads to increased levels of FFAs. This environment negatively impacts on the insulin signaling pathway and a state of insulin resistance results. Additionally hypertrophic adipocytes are also linked with hypoxia.
